Pathway figure: ENGULFMENT OF APOPTOTIC CELLS BY MACROPHAGES: A ROLE OF MICRO-RNA-21 IN THE RESOLUTION OF WOUND INFLAMMATION
Paper: ENGULFMENT OF APOPTOTIC CELLS BY MACROPHAGES: A ROLE OF MICRO-RNA-21 IN THE RESOLUTION OF WOUND INFLAMMATION. Amitava Das, et al. J Immunol. ;192(3):1120-1129. PMC4358325, Figure 10
Automatic matches of the figure's words to Homo sapiens gene names (unchecked): IL10, NFKB1, MAPK8, MAPK9, FOSB, MAPK10, TNF, FOS, JUN, FOSL2, JUNB, FOSL1, JUND, PTEN

Caption: miR-21 downregulates pro-inflammatory response via blocking the TNFα-NFκB pathway, and upregulates anti-inflammatory IL-10 via the AP-1 pathway.
